ModelSEED biochemistry: compounds

Uracil20a-in-tRNAs (cpd28311): formula C9H10N2O12P2R2, charge -2; SMILES *OP(=O)([O-])OC[C@H]1O[C@@H](n2ccc(=O)[nH]c2=O)[C@H](O)[C@@H]1OP(=O)([O-])O*; synonyms a uracil20a in tRNA; MetaCyc Uracil20a-in-tRNAs; reaction: 56-Dihydrouracil20a-in-tRNAs + NAD-P-OR-NOP <=> H+ + NADH-P-OR-NOP + Uracil20a-in-tRNAs (rxn22935)
Uracil20b-in-tRNAs (cpd28312): formula C9H10N2O12P2R2, charge -2; SMILES *OP(=O)([O-])OC[C@H]1O[C@@H](n2ccc(=O)[nH]c2=O)[C@H](O)[C@@H]1OP(=O)([O-])O*; synonyms a uracil20b in tRNA; MetaCyc Uracil20b-in-tRNAs; reaction: 56-Dihydrouracil20b-in-tRNAs + NAD-P-OR-NOP <=> H+ + NADH-P-OR-NOP + Uracil20b-in-tRNAs (rxn22936)
Uracil47-in-tRNAs (cpd28313): formula C9H10N2O12P2R2, charge -2; SMILES *OP(=O)([O-])OC[C@H]1O[C@@H](n2ccc(=O)[nH]c2=O)[C@H](O)[C@@H]1OP(=O)([O-])O*; synonyms a uracil47 in tRNA; MetaCyc Uracil47-in-tRNAs; reaction: 56-Dihydrouracil47-in-tRNAs + NAD-P-OR-NOP <=> H+ + NADH-P-OR-NOP + Uracil47-in-tRNAs (rxn22920)
Uridine2479-in-23S-rRNA (cpd28314): formula C9H10N2O12P2R2, charge -2; SMILES *OP(=O)([O-])OC[C@H]1O[C@@H](n2ccc(=O)[nH]c2=O)[C@H](O)[C@@H]1OP(=O)([O-])O*; synonyms a uridine2479 in 23S rRNA; uridine(2479) in 23S rRNA; MetaCyc Uridine2479-in-23S-rRNA; reaction: S-Adenosyl-L-methionine + Uridine2479-in-23S-rRNA <=> S-Adenosyl-homocysteine + H+ + 2-O-methyluridine2479-in-23S-rRNA (rxn22634)
VC0771-MONOMER (cpd28319): MetaCyc VC0771-MONOMER; reaction: CoA + VC0771-MONOMER <=> Adenosine 3-5-bisphosphate + CPLX-7944 (rxn21293)
Val-tRNA1-Adenine37 (cpd28322): formula C10H11N5O10P2R2, charge -2; SMILES *OP(=O)([O-])OC[C@H]1O[C@@H](n2cnc3c(N)ncnc32)[C@H](O)[C@@H]1OP(=O)([O-])O*; synonyms adenine37 in tRNA1val; MetaCyc Val-tRNA1-Adenine37; reaction: S-Adenosyl-L-methionine + Val-tRNA1-Adenine37 <=> S-Adenosyl-homocysteine + H+ + Val-tRNA1-N6-MeAdenine37 (rxn22940)
Val-tRNA1-N6-MeAdenine37 (cpd28323): formula C11H13N5O10P2R2, charge -2; SMILES *OP(=O)([O-])OC[C@H]1O[C@@H](n2cnc3c(NC)ncnc32)[C@H](O)[C@@H]1OP(=O)([O-])O*; synonyms an N6-methyladenine37 in tRNA1val; MetaCyc Val-tRNA1-N6-MeAdenine37; reaction: S-Adenosyl-L-methionine + Val-tRNA1-Adenine37 <=> S-Adenosyl-homocysteine + H+ + Val-tRNA1-N6-MeAdenine37 (rxn22940)
W+6 (cpd28334): formula W, charge 6, mass 1.0; SMILES [W+6]; InChIKey FZFRVZDLZISPFJ-UHFFFAOYSA-N; synonyms tungsten ion; MetaCyc W+6
Gal (cpd28336): synonyms D-Galp; x-dgal-HEX-1:4; x-dgal-HEX-1:5; MetaCyc X-DGAL-HEX-1:4, X-DGAL-HEX-1:5
Glc (cpd28337): synonyms D-Glcf; D-Glcp; Glcp; x-dglc-HEX-1:5; x-dglc-HEX-x:x; MetaCyc X-DGLC-HEX-1:5, X-DGLC-HEX-X:X
x-dglc-HEX-1:5 (cpd28338): synonyms 6:a; D-GlcA; MetaCyc X-DGLC-HEX-1:5_6:A
x-dgro-dgal-NON-2:6 (cpd28339): synonyms 1:a; 2:keto; 3:d; D-Fruf; Fruf; Frup; Kdn; a-dara-HEX-2:5; MetaCyc A-DARA-HEX-2:5_2:KETO, A-DGRO-DGAL-NON-2:6_1:A_2:KETO_3:D, A-DMAN-OCT-2:6_1:A_2:KETO_3:D
Man (cpd28340): synonyms D-Manp; x-dman-HEX-1:4; x-dman-HEX-1:5; MetaCyc X-DMAN-HEX-1:4, X-DMAN-HEX-1:5
x-dman-HEX-1:5 (cpd28341): synonyms 6:a; D-ManA; ManA; MetaCyc X-DMAN-HEX-1:5_6:A
Xyl (cpd28342): synonyms D-Xylp; Xylp; x-dxyl-PEN-1:5; MetaCyc X-DXYL-PEN-1:5
Fuc (cpd28343): synonyms 6:d; Galp; L-Fucp; L-Galp; x-lgal-HEX-1:5; MetaCyc X-LGAL-HEX-1:5, X-LGAL-HEX-1:5_6:D
x-phosphate-group (cpd28344): formula HO3P, charge 0, mass 79.98; MetaCyc X-PHOSPHATE-GROUP
x-pyrophosphate-group (cpd28345): formula O5P2, charge 0, mass 141.945; MetaCyc X-PYROPHOSPHATE-GROUP
xanthate (cpd28346): formula C3H5OS2, charge -1, mass 122.0; SMILES CCOC(=S)[S-]; InChIKey ZOOODBUHSVUZEM-UHFFFAOYSA-M; synonyms ethyl xanthate; ethylxanthate; xanthogenic acid; MetaCyc XANTHATE
Xanthine-dehydrogenases (cpd28349): synonyms a xanthine dehydrogenase; MetaCyc Xanthine-dehydrogenases; reaction: Oxidized glutathione + Xanthine-dehydrogenases <=> 2 GSH + Xanthine-oxidases (rxn17274)
Xanthine-oxidases (cpd28350): synonyms a xanthine oxidase; MetaCyc Xanthine-oxidases; reaction: Oxidized glutathione + Xanthine-dehydrogenases <=> 2 GSH + Xanthine-oxidases (rxn17274)
Xyloglucan-oligosaccharides (cpd28356): formula C39H61O33R5, charge 0; SMILES *O[C@@H]1O[C@H](CO)[C@@H](O[C@@H]2O[C@H](CO[C@H]3OC[C@@H](O)[C@H](O)[C@H]3O*)[C@@H](O[C@@H]3O[C@H](CO[C@H]4OC[C@@H](O)[C@H](O)[C@H]4O*)[C@@H](O[C@@H]4O[C@H](CO[C@H]5OC[C@@H](O)[C@H](O)[C@H]5O*)[C@@H](O*)[C@H](O)[C@H]4O)[C@H](O)[C@H]3O)[C@H](O)[C@H]2O)[C@H](O)[C@H]1O; synonyms a xyloglucan oligosaccharide; an oligoxyloglucan; MetaCyc Xyloglucan-oligosaccharides; reaction: Xyloglucan <=> Xyloglucan-oligosaccharides (rxn17930)
Xyloglucan-tetraose (cpd28357): formula C39H63O33R3, charge 0; SMILES *O[C@H]1[C@@H](OC[C@H]2O[C@@H](O[C@H]3[C@H](O)[C@@H](O)[C@H](O[C@H]4[C@H](O)[C@@H](O)[C@H](O[C@H]5[C@H](O)[C@@H](O)[C@H](O)O[C@@H]5CO)O[C@@H]4CO[C@H]4OC[C@@H](O)[C@H](O)[C@H]4O*)O[C@@H]3CO[C@H]3OC[C@@H](O)[C@H](O)[C@H]3O*)[C@H](O)[C@@H](O)[C@@H]2O)OC[C@@H](O)[C@@H]1O; synonyms a xyloglucan cellotetraose; MetaCyc Xyloglucan-tetraose; reaction: H2O + Xyloglucan <=> Xyloglucan-tetraose (rxn22754)
(1-Hydroxy-2-imidazol-1-ylethylidene)diphosphonic acid (cpd28364): formula C5H9N2O7P2, charge -1, mass 272.0; SMILES O=P([O-])(O)C(O)(Cn1cc[nH+]c1)P(=O)([O-])O; InChIKey XRASPMIURGNCCH-UHFFFAOYSA-M; synonyms CGP 42446; Zoledronic acid; Zometa; zoledronate; MetaCyc ZOLEDRONATE
a-glycopeptide-D-mannosyl-Nsup4sup-N-ace (cpd28367): MetaCyc a-glycopeptide-D-mannosyl-Nsup4sup-N-ace; reaction: H2O + a-glycopeptide-D-mannosyl-Nsup4sup-N-ace <=> CPD-14375 + N-acetyl-D-glucosamine-asparagine (rxn18008)
a-lipid-moiety (cpd28368): MetaCyc a-lipid-moiety; reaction: rhizobactin 1021 core + a-lipid-moiety <=> (E)-4-[[3-(acetylhydroxyamino)propyl]-amino]-2-hydroxy-2-[2-[3-[hydroxy(1-oxo-2-decenyl)amino]propyl]amino]-2-oxoethyl]-4-oxobutanoic acid (rxn24206)
a-poly-gamma-glutamylcysteine-beta-alani (cpd28369): synonyms a poly gamma-glutamylcysteine-beta-alanine; MetaCyc a-poly-gamma-glutamylcysteine-beta-alani
a-precursor-of-large-subunit-of-hydrogen (cpd28370): MetaCyc a-precursor-of-large-subunit-of-hydrogen; reaction: H2O + a-precursor-of-large-subunit-of-hydrogen <=> C-terminal-32-aminoacid-Peptides + Precursor-of-hydrogenase-3 (rxn26047)
apo-Transcarboxylases (cpd28375): synonyms an apo-[methylmalonyl-CoA:pyruvate carboxytransferase]; apo-[methylmalonyl-CoA-carboxyltransferase]; MetaCyc apo-Transcarboxylases; reaction: ATP + BIOT + apo-Transcarboxylases <=> PPi + AMP + holo-Transcarboxylases (rxn19012)
apo-malonate-decarboxylases (cpd28376): formula C3H6NO2R2, charge 1; SMILES *[NH2+][C@@H](CO)C(*)=O; synonyms [a malonate decarboxylase acyl-carrier protein]; [an apo malonate decarboxylase acyl-carrier protein]; MetaCyc apo-malonate-decarboxylases; reaction: 2'-(5''-triphosphoribosyl)-3'-dephospho-CoA + apo-malonate-decarboxylases <=> PPi + Holo-malonate-decarboxylases (rxn25372)
carbo-me-ur-34-tRNA (cpd28382): formula C11H11N2O14P2R2, charge -3; SMILES *OP(=O)([O-])OC[C@H]1O[C@@H](n2cc(CC(=O)[O-])c(=O)[nH]c2=O)[C@H](O)[C@@H]1OP(=O)([O-])O*; synonyms a carboxymethyluridine in tRNA; a carboxymethyluridine34 in tRNA; a tRNA containing carboxymethyluridine; MetaCyc carbo-me-ur-34-tRNA, tRNA-containing-CarbMe-uridine; reaction: S-Adenosyl-L-methionine + carbo-me-ur-34-tRNA <=> S-Adenosyl-homocysteine + 5-2-me-oxy-2-oxo-et-ur-34-tRNA (rxn22924)
cis-5-enoyl-CoA (cpd28385): formula C27H39N7O17P3RS, charge -4; SMILES */C=C\CCCC(=O)SCCNC(=O)CCNC(=O)[C@H](O)C(C)(C)COP(=O)([O-])OP(=O)([O-])OC[C@H]1O[C@@H](n2cnc3c(N)ncnc32)[C@H](O)[C@@H]1OP(=O)([O-])[O-]; synonyms a (5Z)-alkan-5-enoyl-CoA; a cis-5-enoyl-CoA; cis-delta5-enoyl-CoA; MetaCyc cis-5-enoyl-CoA; reaction: O2 + cis-5-enoyl-CoA <=> H2O2 + trans-2-cis-5-dienoyl-CoA (rxn22963)
complement-factor-B (cpd28477): synonyms complement factor B; MetaCyc complement-factor-B; reaction: H2O + complement-factor-B <=> complement-factor-Ba + complement-factor-bb (rxn18097)
complement-factor-Ba (cpd28478): synonyms complement factor Ba; MetaCyc complement-factor-Ba; reaction: H2O + complement-factor-B <=> complement-factor-Ba + complement-factor-bb (rxn18097)
complement-factor-bb (cpd28479): synonyms complement factor Bb; MetaCyc complement-factor-bb; reaction: H2O + complement-factor-B <=> complement-factor-Ba + complement-factor-bb (rxn18097)
complement-subcomponent-C1s (cpd28480): synonyms complement subcomponent C1s; MetaCyc complement-subcomponent-C1s; reaction: H2O + complement-subcomponent-C1s <=> Activated-Complement-C1s (rxn18094)
crRNAs (cpd28481): synonyms CRISP-RNA; CRISPR RNA; crRNA; MetaCyc crRNAs; reaction: Pre-crRNAs <=> crRNAs (rxn26346)
cytidine-32-or-guanosine-34-tRNAs (cpd28482): MetaCyc cytidine-32-or-guanosine-34-tRNAs; reaction: S-Adenosyl-L-methionine + cytidine-32-or-guanosine-34-tRNAs <=> S-Adenosyl-homocysteine + 2-O-MeCyt32-or-2-O-MeGuan-34-tRNAs (rxn22203)
eEF-2-Histidines (cpd28486): formula C6H9N3OR2, charge 2; SMILES *[NH2+][C@@H](Cc1c[nH]c[nH+]1)C(*)=O; synonyms a-[translation elongation factor 2] L-histidine; an L-histidine in eEF-2; an L-histidine in translation elongation factor 2; an L-histidine-[translation elongation factor 2]; an [eEF-2]-L-histidine; MetaCyc eEF-2-Histidines; reaction: S-Adenosyl-L-methionine + eEF-2-Histidines <=> 2 H+ + 5-Methylthioadenosine + 2-(3-Carboxy-3-aminopropyl)-L-histidine (rxn21736)
epoxides (cpd28488): formula C2OR4, charge 0; SMILES *C1(*)OC1(*)*; MetaCyc epoxides; reaction: H2O + epoxides <=> glycols (rxn18021)
fragments-of-immunoglobulin-A (cpd28489): synonyms fragments of immunoglobulin A; MetaCyc fragments-of-immunoglobulin-A; reaction: H2O + immunoglobulin-A <=> fragments-of-immunoglobulin-A (rxn18105)
fragments-of-immunoglobulin-IgA1- (cpd28490): synonyms fragments of immunoglobulin IgA1; MetaCyc fragments-of-immunoglobulin-IgA1-; reaction: immunoglobulin-IgA1- <=> fragments-of-immunoglobulin-IgA1- (rxn18143)
fragments-of-polysialic-acid (cpd28491): formula C44H64N4O33R2, charge -4; SMILES *O[C@H](CO)[C@@H](O)[C@@H]1O[C@@](O[C@H](CO)[C@@H](O)[C@@H]2O[C@@](O[C@H](CO)[C@@H](O)[C@@H]3O[C@@](O[C@H](CO)[C@@H](O)[C@@H]4O[C@@](O*)(C(=O)[O-])C[C@H](O)[C@H]4NC(C)=O)(C(=O)[O-])C[C@H](O)[C@H]3NC(C)=O)(C(=O)[O-])C[C@H](O)[C@H]2NC(C)=O)(C(=O)[O-])C[C@H](O)[C@H]1NC(C)=O; synonyms fragments of polysialic acid; MetaCyc fragments-of-polysialic-acid; reaction: polysialic-acid <=> fragments-of-polysialic-acid (rxn17909)
fragments-of-semenogelin-1 (cpd28492): synonyms fragments of semenogelin-1; MetaCyc fragments-of-semenogelin-1; reaction: semenogelin-1 <=> fragments-of-semenogelin-1 (rxn18108)
fucosylated-protein (cpd28493): MetaCyc fucosylated-protein; reaction: UDP-N-acetylglucosamine + fucosylated-protein <=> UDP + GlcNac-fucosylated-proteins (rxn17571)
holo-Transcarboxylases (cpd28497): synonyms a holo-[methylmalonyl-CoA:pyruvate carboxytransferase]; biotin-[methylmalonyl-CoA-carboxyltransferase]; biotin-[methylmalonyl-CoA:pyruvate carboxytransferase]; holo-[methylmalonyl-CoA-carboxyltransferase]; MetaCyc holo-Transcarboxylases; reaction: ATP + BIOT + apo-Transcarboxylases <=> PPi + AMP + holo-Transcarboxylases (rxn19012)
kissper (cpd28503): MetaCyc kissper; reaction: H2O + kiwellin <=> kissper + kith (rxn18120)
kith (cpd28504): MetaCyc kith; reaction: H2O + kiwellin <=> kissper + kith (rxn18120)
kiwellin (cpd28505): MetaCyc kiwellin; reaction: H2O + kiwellin <=> kissper + kith (rxn18120)
larger-subunit-of-tyrosine-aminotransfer (cpd28506): synonyms larger subunit of tyrosine aminotransferase; MetaCyc larger-subunit-of-tyrosine-aminotransfer; reaction: H2O + larger-subunit-of-tyrosine-aminotransfer <=> Smaller-Subunit-Tyrosine-Aminotransfer (rxn18122)
ligated-tRNAs (cpd28507): MetaCyc ligated-tRNAs; reaction: 2 Pre-tRNA-3-prime-half-molecules <=> ligated-tRNAs (rxn26094)
limulus-proclotting-enzyme (cpd28508): synonyms limulus proclotting enzyme; MetaCyc limulus-proclotting-enzyme; reaction: H2O + limulus-proclotting-enzyme <=> Active-Clotting-Enzyme (rxn18111)